Scharf2023 - Holistic View on the Structure of Immune Response: Petri Net Model (BioModels MODEL2304260001)


Species
- T_BL: symbol P3; initial 0
- B_BL: symbol P4; initial 0
- B_TZ: symbol P7; initial 0
- T_TZ: symbol P8; initial 0
- B3_ME: symbol P137; initial 0
- B_GC: symbol P10; initial 0
- S_B3_ME: symbol P142; initial 0
- M_GC: symbol P17; initial 0
- DC_GC: symbol P21; initial 0
- B-DC_GC: symbol P22; initial 0
- AG_LZ: symbol P152; initial 0
- M_LZ: symbol P154; initial 0
- M_TZ: symbol P29; initial 0
- M-B1-AG_LZ: symbol P157; initial 0
- B1_LZ: symbol P158; initial 0
- S_B1_DZ: symbol P164; initial 0
- B-M_GC: symbol P38; initial 0
- APC_TZ: symbol P41; initial 0
- M_DZ: symbol P171; initial 0
- M-B1_DZ: symbol P174; initial 0
- M_SCS: symbol P47; initial 0
- B1_dead_DZ: symbol P175; initial 0
- M-B2_TIS: symbol P177; initial 0
- B2_dead_TIS: symbol P179; initial 0
- AG_TIS: symbol P53; initial 0
- AG_SCS: symbol P56; initial 0
- B1_GC: symbol P184; initial 0
- AG-M_SCS: symbol P58; initial 0
- AG-M_TZ: symbol P60; initial 0
- AG-APC_TZ: symbol P62; initial 0
- AG-T_TZ: symbol P64; initial 0
- AG-T-B_TZ: symbol P66; initial 0
- AG-T-B_LZ: symbol P68; initial 0
- DC-AG_LZ: symbol P72; initial 0
- B1-AG_LZ: symbol P74; initial 0
- T_GC: symbol P78; initial 0
- B1_DZ: symbol P86; initial 0
- B2_GC: symbol P91; initial 0
- B2_TZ: symbol P93; initial 0
- B2_ME: symbol P95; initial 0
- B2_BL: symbol P97; initial 0
- B2_TIS: symbol P101; initial 0
- AB_TIS: symbol P104; initial 0
- B2_used_TIS: symbol P106; initial 0
- AG-AB_TIS: symbol P109; initial 0
- M_TIS: symbol P112; initial 0
- M-AG-AB_TIS: symbol P115; initial 0
- AG_dead_TIS: symbol P118; initial 0
- AB_used_TIS: symbol P125; initial 0

Reactions
1. OUT_AG_TIS: AG_dead_TIS => (nothing)
2. OUT_AB_TIS: AB_used_TIS => (nothing)
3. TRA_B_BL_to_TZ: B_BL => B_TZ
4. TRA_T_BL_to_TZ: T_BL => T_TZ
5. ENC_B2_with_M_TIS: B2_TIS + M_TIS => M-B2_TIS
6. DIF_B3_ME: B2_ME => B3_ME
7. TRA_B_TZ_to_GC: B_TZ => B_GC
8. TRA_T_TZ_to_BL: T_TZ => T_BL
9. M_B3_ME: S_B3_ME => 2 B3_ME
10. TRA_B_GC_to_TZ: B_GC => B_TZ
11. G1_B3_ME: B3_ME => S_B3_ME
12. TRA_B_TZ_to_BL: B_TZ => B_BL
13. TRA_B3_ME_to_BL: B3_ME => B2_BL
14. TRA_AG_SCS_to_TIS: AG_SCS => AG_TIS
15. IN_B_BL: (nothing) => B_BL
16. SEP_B-DC_GC: B-DC_GC => DC_GC + B_GC
17. ENC_B_with_DC_GC: B_GC + DC_GC => B-DC_GC
18. TRA_M_GC_to_LZ: M_GC => M_LZ
19. ENC_B1-AG_with_M_LZ: M_LZ + B1-AG_LZ => M-B1-AG_LZ
20. SEP_M-B1-AG_LZ: M-B1-AG_LZ => AG_LZ + M_LZ + B1_LZ
21. TRA_M_LZ_to_GC: M_LZ => M_GC
22. OUT_AG_LZ: AG_LZ => (nothing)
23. M_B1_DZ: S_B1_DZ => 2 B1_DZ
24. ENC_B_with_M_GC: B_GC + M_GC => B-M_GC
25. G1_B1_DZ: B1_DZ => S_B1_DZ
26. SEP_B-M_GC: B-M_GC => M_GC + B_GC
27. IN_AG_TIS: (nothing) => AG_TIS
28. OUT_B_BL: B_BL => (nothing)
29. TRA_M_GC_to_DZ: M_GC => M_DZ
30. TRA_M_DZ_to_GC: M_DZ => M_GC
31. ENC_M_with_B1_DZ: 2 S_B1_DZ + M_DZ => M-B1_DZ
32. SEP_M-B1_DZ: M-B1_DZ => M_DZ + B1_dead_DZ
33. TRA_M_SCS_to_TZ: M_SCS => M_TZ
34. OUT_B1_dead_DZ: B1_dead_DZ => (nothing)
35. TRA_M_TZ_to_SCS: M_TZ => M_SCS
36. TRA_M_SCS_to_GC: M_SCS => M_GC
37. SEP_M-B2_TIS: M-B2_TIS => M_TIS + B2_dead_TIS
38. TRA_M_GC_to_SCS: M_GC => M_SCS
39. OUT_B2_TIS: B2_dead_TIS => (nothing)
40. TRA_AG_TIS_to_SCS: AG_TIS => AG_SCS
41. ENC_AG_with_M_SCS: M_SCS + AG_SCS => AG-M_SCS
42. TRA_B1_LZ_to_GC: B1_LZ => B1_GC
43. TRA_AG-M_SCS_to_TZ: AG-M_SCS => AG-M_TZ
44. TRA_B1_DZ_to_GC: B1_DZ => B1_GC
45. ENC_AG-M_with_APC_TZ: APC_TZ + AG-M_TZ => M_TZ + AG-APC_TZ
46. ENC_AG-APC_with_T_TZ: T_TZ + AG-APC_TZ => AG-T_TZ + APC_TZ
47. ENC_AG-T_with_B_TZ: B_TZ + AG-T_TZ => AG-T-B_TZ
48. TRA_AG-T-B_TZ_to_LZ: AG-T-B_TZ => AG-T-B_LZ
49. ENC_AG-T-B_with_DC_LZ: DC_GC + AG-T-B_LZ => DC-AG_LZ + B_GC + T_GC
50. ENC_DC-AG_with_B_LZ: B_GC + DC-AG_LZ => B1-AG_LZ + DC_GC
51. TRA_T_GC_to_TZ: T_GC => T_TZ
52. TRA_B1_LZ_to_DZ: B1_LZ => B1_DZ
53. DIF_B2_GC: B1_GC => B2_GC
54. TRA_B2_GC_to_TZ: B2_GC => B2_TZ
55. TRA_B2_TZ_to_ME: B2_TZ => B2_ME
56. TRA_B2_ME_to_BL: B2_ME => B2_BL
57. TRA_B1_DZ_to_LZ: B1_DZ => B1_LZ
58. TRA_B2_BL_to_TIS: B2_BL => B2_TIS
59. REL_AB_TIS: B2_TIS => AB_TIS + B2_used_TIS
60. REG_B2_TIS: B2_used_TIS => B2_TIS
61. ENC_AB_with_AG_TIS: AG_TIS + AB_TIS => AG-AB_TIS
62. TRA_M_TIS_to_SCS: M_TIS => M_SCS
63. TRA_M_SCS_to_TIS: M_SCS => M_TIS
64. ENC_AG-AB_with_M_TIS: AG-AB_TIS + M_TIS => M-AG-AB_TIS
65. SEP_M-AG-AB_TIS: M-AG-AB_TIS => M_TIS + AG_dead_TIS + AB_used_TIS